Organism: Homo sapiens
Modification: phosphorylation

Substrates and sites (the sources may list a subunit or partner of the modifying enzyme):
- FLT4: Tyr1230 [HPRD, PhosphoSite, phosphoELM]; Tyr1231 [HPRD, PhosphoSite, phosphoELM]; Tyr1265 [HPRD, phosphoELM]
- [this protein]: Tyr951 [BEL-Large-Corpus, HPRD, KEA, Li2012, PhosphoSite, SIGNOR, Sparser, phosphoELM; PMID 10579917, 10102632, 11435426, 11350732, 15212693, 16835467, 17658244, 34690821]; Tyr996 [BEL-Large-Corpus, HPRD, KEA, PhosphoSite, SIGNOR, phosphoELM; PMID 10579917, 10102632, 11350732]; Tyr1054 [BEL-Large-Corpus, HPRD, KEA, PhosphoSite, RLIMS-P, SIGNOR, phosphoELM; PMID 10579917, 10102632, 11350732, 16286478, 16835467, 17658244, 22393126]; Tyr1059 [BEL-Large-Corpus, HPRD, KEA, PhosphoSite, RLIMS-P, SIGNOR, phosphoELM; PMID 10102632, 10368301, 10579917, 11435426, 11350732, 15212693, 16835467, 17658244, 23536763]; Tyr1175 [BEL-Large-Corpus, HPRD, KEA, PhosphoSite, REACH, RLIMS-P, SIGNOR, phosphoELM; PMID 10579917, 10749680, 11387210, 14532277, 12214271, 15212693, 16835467, 17658244, 19050761, 22348123, 22350787, 22689825, 23895055, 24312323, 24358167, 24786599, 25415226, 25684635, 25967108, 26459808, 27203384, 27612418]; Tyr1214 [BEL-Large-Corpus, HPRD, KEA, Li2012, PhosphoSite, RLIMS-P, SIGNOR, phosphoELM; PMID 11387210, 12023952, 12814952, 14724572, 15212693, 16835467, 17658244]
- PFN1: Tyr129 [HPRD, PhosphoSite, REACH, Sparser, phosphoELM; PMID 23000962, 27669692]

Enzyme: KDR
Protein name: Vascular endothelial growth factor receptor 2